Reaction: L-Kynurenine + Bovine serum albumin <-> BSA-Kynurenine-Complex (SABIO-RK)

Bos taurus: enzyme. Source: L-kynurenine: A fluorescent probe of serum albumins (PMID 4675903).
  - Bovine serum albumin + L-Kynurenine => BSA-Kynurenine-Complex; Kd(L-Kynurenine) 4e-06 M, unknown 1
  - L-Kynurenine + Bovine serum albumin => BSA-Kynurenine-Complex; Kd(L-Kynurenine) 3.7e-06 M, unknown 0.98
  - L-Kynurenine + Bovine serum albumin => BSA-Kynurenine-Complex; Kd(L-Kynurenine) 3.3e-06 M, unknown 1